MetaCyc pathway: adenosylcobalamin salvage from cobalamin

6 reactions in ModelSEED biochemistry, ordered through shared intermediates.

1. rxn01084 | ATP:cob(I)alamin Co-beta-adenosyltransferase | ATP + H+ + Cbl => Calomide + Triphosphate | EC 2.5.1.17
2. rxn40736 | unnamed reaction | Reduced-Flavoproteins + 2 CPD-20904 <=> 3 H+ + Oxidized-Flavoproteins + 2 CPD-20905
3. rxn42992 | unnamed reaction | 3 H+ + 2 Cbl + Oxidized-Flavoproteins <=> 2 Vitamin B12r + Reduced-Flavoproteins
4. rxn46414 | unnamed reaction | Vitamin B12r + RH <=> CPD-20904
5. rxn48055 | unnamed reaction | ATP + H+ + CPD-20905 <=> Triphosphate + B12-Corrinoid-Adenosyltranferase
6. rxn48497 | unnamed reaction | B12-Corrinoid-Adenosyltranferase <=> Calomide + RH

Classes: Cobinamide Salvage; Cobamide Biosynthesis; Vitamin Biosynthesis; Cofactor, Prosthetic Group, Electron Carrier, and Vitamin Biosynthesis